Curated chemical-gene interactions, Comparative Toxicogenomics Database
Organism: Drosophila simulans

Interactions in context:
- the compound inhibits the reaction [1-(4-ethynylphenyl)-4-propyl-2,6,7-trioxabicyclo(2.2.2)octane binds to RDL protein] (PMID 7885191)

Compound: Hexachlorocyclohexane (MeSH D001556)
